DNA containing 6-O-methylguanine (Homo sapiens): relations recorded in HumanCyc
These relations were computed from reaction records, so a cited paper may support only one of the underlying steps.

DNA containing 6-O-methylguanine is used to produce DNA containing guanine.
DNA containing 6-O-methylguanine reacts with peptidyl-cysteine.